A glycan

[Properties]
  Mass: 2197.9
  Composition: (Gal)1 (Glc)3 (GlcN)2 (Kdo)2 (Lgro-manHep)4

This glycan is (Gal)1 (Glc)3 (GlcN)2 (Kdo)2 (Lgro-manHep)4.
KEGG glycan G11185

[Cross-references]
  GlyTouCan: G75306XJ
  JCGGDB: JCGG-STR015428

[References]
  Muller-Loennies S et al. Structural analysis of oligosaccharides from lipopolysaccharide (LPS) of Escherichia coli K12 strain W3100 reveals a link between inner and outer core LPS biosynthesis. J Biol Chem 278:34090-101 (2003) PMID:12819207
